triphenyltin chloride
Oryctolagus cuniculus, Comparative Toxicogenomics Database, MeSH C012594

Triphenyltin chloride results in decreased activity of protein:
- GSTM1 (PMID 7733673)

Interactions in context:
- triphenyltin chloride inhibits the reaction [GSTM1 protein affects the metabolism of Dinitrochlorobenzene] (PMID 7733673)
